hydrophilic solute or ion < 600 Da (cpd43908) in ModelSEED biochemistry

MetaCyc Hydrophilic-Solute-Or-Ion-LT-600Da

Formed in:
- hydrophilic solute or ion < 600 Da [outside] <=> hydrophilic solute or ion < 600 Da [inside] (rxn58478)